Bcl2l11 (MGI:MGI:1197519)
GO-CAM causal activity model. Organism: Mus musculus.

Annotated activities:
- Bcl2l11 has dynein complex binding [PMID 12142566]
- Bcl2l11 has microtubule binding; occurs in T cell [PMID 16832056]
- Bcl2l11 acts causally upstream of or within positive regulation of neuron apoptotic process (occurs in hippocampus) [PMID 15231831]
- Bcl2l11 acts causally upstream of or within T cell homeostasis (occurs in thymus; acts on population of memory T cell) [PMID 17591857]
- Bcl2l11 acts causally upstream of or within apoptotic process involved in embryonic digit morphogenesis (occurs in interdigital region between forelimb digits 1 and 2) [PMID 15967824]
- Bcl2l11 acts causally upstream of or within apoptotic process involved in embryonic digit morphogenesis (occurs in interdigital region between hindlimb digits 1 and 2) [PMID 15967824]
- Bcl2l11 acts causally upstream of or within thymus development (results in development of thymus) [PMID 15818405]
- Bcl2l11 acts causally upstream of or within male gonad development (results in development of testis) [PMID 16270031]
- Bcl2l11 acts causally upstream of or within cell-matrix adhesion (occurs in mammary gland) [PMID 17276340]
- Bcl2l11 acts causally upstream of or within apoptotic process involved in embryonic digit morphogenesis (occurs in interdigital region between hindlimb digits 4 and 5) [PMID 15967824]
- Bcl2l11 acts causally upstream of or within positive regulation of apoptotic process (occurs in mammary gland) [PMID 17276340]
- Bcl2l11 acts causally upstream of or within regulation of organ growth [PMID 17276340]
- Bcl2l11 acts causally upstream of or within positive regulation of cell cycle [PMID 17705137]
- Bcl2l11 acts causally upstream of or within myeloid cell homeostasis (occurs in bone marrow; acts on population of myeloid lineage restricted progenitor cell) [PMID 15967824]
- Bcl2l11 acts causally upstream of or within lymphocyte homeostasis [PMID 11709185]
- Bcl2l11 acts causally upstream of or within T cell homeostasis (occurs in lymph node; acts on population of memory T cell) [PMID 17591857]
- Bcl2l11 acts causally upstream of or within intrinsic apoptotic signaling pathway in response to DNA damage [PMID 11546872]
- Bcl2l11 acts causally upstream of or within myeloid cell homeostasis (occurs in blood; acts on population of myeloid cell) [PMID 15967824]
- Bcl2l11 acts causally upstream of or within leukocyte homeostasis (occurs in blood) [PMID 15967824]
- Bcl2l11 acts causally upstream of or within B cell homeostasis (occurs in bone marrow; acts on population of B cell) [PMID 15967824]
- Bcl2l11 acts causally upstream of or within positive regulation of apoptotic process [PMID 16270031, PMID 16832056]
- Bcl2l11 acts causally upstream of or within developmental pigmentation [PMID 11709185]
- Bcl2l11 acts causally upstream of or within apoptotic process involved in embryonic digit morphogenesis (occurs in interdigital region between forelimb digits 3 and 4) [PMID 15967824]
- Bcl2l11 acts causally upstream of or within regulation of developmental pigmentation [PMID 15818405]
- Bcl2l11 acts causally upstream of or within ear development [PMID 11709185]
- Bcl2l11 acts causally upstream of or within extrinsic apoptotic signaling pathway in absence of ligand (occurs in thymus; occurs in thymocyte) [PMID 15967824]
- Bcl2l11 acts causally upstream of or within B cell homeostasis (occurs in spleen; acts on population of B cell) [PMID 16270031]
- Bcl2l11 acts causally upstream of or within in utero embryonic development [PMID 16282979]
- Bcl2l11 acts causally upstream of or within odontogenesis of dentin-containing tooth [PMID 15967824]
- Bcl2l11 acts causally upstream of or within T cell homeostasis (occurs in spleen; acts on population of memory T cell) [PMID 17591857]
- Bcl2l11 acts causally upstream of or within intrinsic apoptotic signaling pathway in response to DNA damage (occurs in thymus; occurs in thymocyte) [PMID 15967824]
- Bcl2l11 acts causally upstream of or within apoptotic process involved in embryonic digit morphogenesis (occurs in interdigital region between forelimb digits 4 and 5) [PMID 15967824]
- Bcl2l11 acts causally upstream of or within apoptotic process involved in embryonic digit morphogenesis (occurs in interdigital region between hindlimb digits 3 and 4) [PMID 15967824]
- Bcl2l11 acts causally upstream of or within tube formation (results in formation of anatomical entity mammary gland) [PMID 17276340]
- Bcl2l11 acts causally upstream of or within mammary gland development (results in development of mammary gland) [PMID 17276340]
- Bcl2l11 acts causally upstream of or within regulation of apoptotic process (occurs in spleen) [PMID 15818405]
- Bcl2l11 acts causally upstream of or within apoptotic process involved in embryonic digit morphogenesis (occurs in interdigital region between hindlimb digits 2 and 3) [PMID 15967824]
- Bcl2l11 acts causally upstream of or within post-embryonic development [PMID 11709185]
- Bcl2l11 acts causally upstream of or within lymphocyte homeostasis (acts on population of lymphocyte) [PMID 15818405]
- Bcl2l11 acts causally upstream of or within thymocyte apoptotic process [PMID 15967824]
- Bcl2l11 acts causally upstream of or within symbiont-mediated activation of host apoptosis [PMID 15231831]
- Bcl2l11 acts causally upstream of or within spleen development (results in development of spleen) [PMID 15818405]
- Bcl2l11 acts causally upstream of or within apoptotic process involved in embryonic digit morphogenesis (occurs in interdigital region between forelimb digits 2 and 3) [PMID 15967824]
- Bcl2l11 acts causally upstream of or within kidney development [PMID 11709185]
- Bcl2l11 acts causally upstream of or within T cell homeostasis (occurs in thymus; acts on population of T cell) [PMID 16270031]
- Bcl2l11 acts causally upstream of or within positive regulation of mitochondrial membrane permeability involved in apoptotic process [PMID 15967824]
- Bcl2l11 acts causally upstream of or within B cell homeostasis (acts on population of B cell) [PMID 16055554]
- Bcl2l11 acts causally upstream of or within spermatogenesis (occurs in epididymal duct) [PMID 16270031]
- Bcl2l11 acts causally upstream of or within obsolete positive regulation of cysteine-type endopeptidase activity [PMID 15967824]
- Bcl2l11 has protein binding; input Dynll1 [PMID 15136728]
- Bcl2l11 has protein binding; input Bcl2l2 [PMID 16645638]
Other statements:
- Bcl2l11 (located in cytoplasm (part of T cell)) [PMID 15136728]
- Bcl2l11 (located in intracellular membrane-bounded organelle (part of T cell)) [PMID 15136728]
- Bcl2l11 (located in membrane (part of T cell)) [PMID 15136728]
- Bcl2l11 (located in mitochondrion (part of T cell)) [PMID 15136728]
- Bcl2l11 (located in mitochondrion) [PMID 12142566]
- extrinsic apoptotic signaling pathway in absence of ligand (occurs in thymus) [PMID 15967824]
- intrinsic apoptotic signaling pathway in response to DNA damage (occurs in thymus) [PMID 15967824]